sodium bisulfide
Mus musculus, Comparative Toxicogenomics Database, MeSH C025451

Sodium bisulfide results in increased expression of protein:
- Hspa5, Sod1, Sod2 (PMID 22340159)

Sodium bisulfide results in decreased expression of protein:
- Aldh1a1 (PMID 34242567)
- Casp12 (PMID 22340159)

Sodium bisulfide results in increased expression of mRNA:
- Il18, Il1b (PMID 31843631)

Interactions in context:
- sodium bisulfide inhibits the reaction [[Air Pollutants results in increased abundance of Ozone] which results in increased expression of CASP3 protein] (PMID 26731380)
- sodium bisulfide inhibits the reaction [[Air Pollutants results in increased abundance of Ozone] which results in decreased expression of CBS mRNA] (PMID 25010831)
- sodium bisulfide inhibits the reaction [[Air Pollutants results in increased abundance of Ozone] which results in decreased expression of CBS protein] (PMID 25010831)
- MT1 protein affects the reaction [sodium bisulfide promotes the reaction [[Cadmium Chloride results in increased abundance of Cadmium] which results in increased expression of CTH protein]] (PMID 31048218)
- sodium bisulfide inhibits the reaction [[Air Pollutants results in increased abundance of Ozone] which results in decreased expression of CTH mRNA] (PMID 25010831)
- sodium bisulfide inhibits the reaction [[Air Pollutants results in increased abundance of Ozone] which results in decreased expression of CTH protein] (PMID 25010831)
- sodium bisulfide promotes the reaction [[Cadmium Chloride results in increased abundance of Cadmium] which results in increased expression of CTH protein] (PMID 31048218)
- sodium bisulfide inhibits the reaction [[Air Pollutants results in increased abundance of Ozone] which results in increased expression of CXCL1 protein] (PMID 25010831)
- GDF11 protein promotes the reaction [sodium bisulfide inhibits the reaction [paraform results in decreased expression of FTH1 protein]] (PMID 37105376)
- sodium bisulfide inhibits the reaction [paraform results in decreased expression of FTH1 protein] (PMID 37105376)
- GDF11 protein promotes the reaction [sodium bisulfide inhibits the reaction [paraform results in increased expression of MAP1LC3B protein]] (PMID 37105376)
- GDF11 protein promotes the reaction [sodium bisulfide inhibits the reaction [paraform results in increased expression of NCOA1 protein]] (PMID 37105376)
- sodium bisulfide inhibits the reaction [paraform results in increased expression of GDF11 protein] (PMID 37105376)
- sodium bisulfide inhibits the reaction [[Air Pollutants results in increased abundance of Ozone] which results in increased phosphorylation of HSPB1 protein] (PMID 25010831)
- sodium bisulfide inhibits the reaction [[Air Pollutants results in increased abundance of Ozone] which results in increased expression of IL18 mRNA] (PMID 26731380)
- sodium bisulfide inhibits the reaction [[Air Pollutants results in increased abundance of Ozone] which results in increased expression of IL1B mRNA] (PMID 26731380)
- sodium bisulfide inhibits the reaction [[Air Pollutants results in increased abundance of Ozone] which results in increased expression of IL1B protein] (PMID 25010831)
- sodium bisulfide inhibits the reaction [[Blood Glucose deficiency co-treated with Oxygen deficiency] results in increased expression of IL1B protein] (PMID 31283913)
- sodium bisulfide inhibits the reaction [[Air Pollutants results in increased abundance of Ozone] which results in increased expression of IL6 protein] (PMID 25010831)
- sodium bisulfide inhibits the reaction [[Blood Glucose deficiency co-treated with Oxygen deficiency] results in increased expression of IL6 protein] (PMID 31283913)
- sodium bisulfide inhibits the reaction [paraform results in increased expression of MAP1LC3B protein] (PMID 37105376)
- sodium bisulfide inhibits the reaction [[Air Pollutants results in increased abundance of Ozone] which results in increased phosphorylation of MAPK14 protein] (PMID 25010831, 26731380)
- sodium bisulfide inhibits the reaction [[Air Pollutants results in increased abundance of Ozone] which results in increased expression of MMP9 mRNA] (PMID 26731380)
- sodium bisulfide inhibits the reaction [paraform results in increased expression of NCOA1 protein] (PMID 37105376)
- sodium bisulfide inhibits the reaction [[Blood Glucose deficiency co-treated with Oxygen deficiency] results in increased acetylation of RELA protein] (PMID 31283913)
- sodium bisulfide inhibits the reaction [[Air Pollutants results in increased abundance of Ozone] which results in increased expression of TNF protein] (PMID 25010831)
- sodium bisulfide inhibits the reaction [[Blood Glucose deficiency co-treated with Oxygen deficiency] results in increased expression of TNF protein] (PMID 31283913)

Effects on cell and tissue processes:
- sodium bisulfide inhibits the reaction [[Cadmium Chloride results in increased abundance of Cadmium] which results in decreased apoptotic process], in Myoblasts, Cell Line, Transformed (PMID 31048218)
- sodium bisulfide inhibits the reaction [[Air Pollutants results in increased abundance of Ozone] which results in decreased cell redox homeostasis], in Pulmonary Alveoli (PMID 25010831)
- MT1 protein affects the reaction [sodium bisulfide inhibits the reaction [[Cadmium Chloride results in increased abundance of Cadmium] which results in decreased cellular metabolic process]], in Myoblasts, Cell Line, Transformed (PMID 31048218)
- sodium bisulfide inhibits the reaction [[Cadmium Chloride results in increased abundance of Cadmium] which results in decreased cellular metabolic process], in Myoblasts, Cell Line, Transformed (PMID 31048218)
- sodium bisulfide inhibits the reaction [[Cadmium Chloride results in increased abundance of Cadmium] which affects cellular zinc ion homeostasis], in Myoblasts, Cell Line, Transformed (PMID 31048218)
- sodium bisulfide inhibits the reaction [[Cadmium Chloride results in increased abundance of Cadmium] which results in increased cysteine-type endopeptidase activity], in Myoblasts, Cell Line, Transformed (PMID 31048218)
- sodium bisulfide inhibits the reaction [[Air Pollutants results in increased abundance of Ozone] which results in increased eosinophil extravasation], in Pulmonary Alveoli (PMID 26731380)
- sodium bisulfide inhibits the reaction [[Air Pollutants results in increased abundance of Ozone] which results in increased lipid catabolic process], in Pulmonary Alveoli (PMID 25010831)
- sodium bisulfide inhibits the reaction [[Air Pollutants results in increased abundance of Ozone] which results in increased monocyte extravasation], in Pulmonary Alveoli (PMID 25010831)
- sodium bisulfide inhibits the reaction [[Cadmium Chloride results in increased abundance of Cadmium] which results in increased necrotic cell death], in Tibia, Muscle, Skeletal (PMID 31048218)
- sodium bisulfide results in increased negative regulation of cell adhesion, in Liver, Cell Line, Tumor, Neoplastic Stem Cells (PMID 34242567)
- GDF11 protein promotes the reaction [sodium bisulfide inhibits the reaction [paraform results in increased negative regulation of glutathione biosynthetic process]], in Brain, Hippocampus, Cell Line (PMID 37105376)
- sodium bisulfide inhibits the reaction [paraform results in increased negative regulation of glutathione biosynthetic process], in Brain, Hippocampus, Cell Line (PMID 37105376)
- sodium bisulfide inhibits the reaction [[Air Pollutants results in increased abundance of Ozone] which results in increased neutrophil extravasation], in Pulmonary Alveoli (PMID 25010831, 26731380)
- GDF11 protein promotes the reaction [sodium bisulfide inhibits the reaction [paraform results in increased positive regulation of ferroptosis]], in Brain, Hippocampus, Cell Line (PMID 37105376)
- sodium bisulfide inhibits the reaction [paraform results in increased positive regulation of ferroptosis], in Brain, Hippocampus, Cell Line (PMID 37105376)
- [Disulfiram co-treated with sodium bisulfide] results in increased positive regulation of hydrogen sulfide biosynthetic process, in Liver, Subcellular Fractions (PMID 34242567)
- GDF11 protein promotes the reaction [sodium bisulfide inhibits the reaction [paraform results in increased positive regulation of lipid catabolic process]], in Brain, Hippocampus, Cell Line (PMID 37105376)
- sodium bisulfide inhibits the reaction [paraform results in increased positive regulation of lipid catabolic process], in Brain, Hippocampus, Cell Line (PMID 37105376)
- sodium bisulfide inhibits the reaction [[[Cadmium Chloride results in increased abundance of Cadmium] which results in increased reactive oxygen species metabolic process] which results in increased abundance of Reactive Oxygen Species], in Myoblasts, Cell Line, Transformed (PMID 31048218)
- Methylene Blue inhibits the reaction [[sodium bisulfide results in increased abundance of Hydrogen Sulfide] which affects regulation of mitochondrial membrane potential], in Myocytes, Cardiac, Mitochondria (PMID 30590764)
- [sodium bisulfide results in increased abundance of Hydrogen Sulfide] which affects regulation of mitochondrial membrane potential, in Myocytes, Cardiac, Mitochondria (PMID 30590764)
- Methylene Blue inhibits the reaction [[sodium bisulfide results in increased abundance of Hydrogen Sulfide] which results in increased superoxide anion generation], in Myocytes, Cardiac, Mitochondria (PMID 30590764)
- [sodium bisulfide results in increased abundance of Hydrogen Sulfide] which results in increased superoxide anion generation, in Myocytes, Cardiac, Mitochondria (PMID 30590764)
- sodium bisulfide inhibits the reaction [[Air Pollutants results in increased abundance of Ozone] which results in increased T cell extravasation], in Pulmonary Alveoli (PMID 26731380)
